microRNA: hsa-miR-4699-5p
Species: Homo sapiens
Database: miRTarBase
Content: experimentally tested microRNA to target interactions; genes are those of the organism named

Weak evidence from HITS-CLIP, PMID 23313552 (2):
MKI67, ZBTB44

Weak evidence from HITS-CLIP, PMID 23824327 (4):
- DRC5 (dynein regulatory complex subunit 5)
- GRID1 (glutamate ionotropic receptor delta type subunit 1)
- MTX3 (metaxin 3)
- ZNF326 (zinc finger protein 326)

Weak evidence from PAR-CLIP, PMID 20371350 (8):
AOC3, ATXN1, DESI1, HNRNPC, JADE3, KLHL15, RAB6A, SPRY1

Weak evidence from PAR-CLIP, PMID 21572407 (8):
LAMTOR3 GAL ZNF598 PPP1CC GATA6 EIF1AX SRPRB PRORP

Weak evidence from PAR-CLIP, PMID 22012620 (4):
SMU1, NHSL2, ERGIC2, CYGB

Weak evidence from PAR-CLIP, PMID 22100165 (7):
- ZFP91 (ZFP91 zinc finger protein, atypical E3 ubiquitin ligase)
- GCG (glucagon)
- PPARA (peroxisome proliferator activated receptor alpha)
- TFPI (tissue factor pathway inhibitor)
- TSR1 (TSR1 ribosome maturation factor)
- CERKL (CERK like autophagy regulator)
- LIPC (lipase C, hepatic type)

Weak evidence from PAR-CLIP, PMID 22291592 (2):
DRP2 PIK3C3

Weak evidence from PAR-CLIP, PMID 23446348 (7):
- ACTB (actin beta)
- EIF4H (eukaryotic translation initiation factor 4H)
- G3BP2 (G3BP stress granule assembly factor 2)
- KPNA6 (karyopherin subunit alpha 6)
- NIBAN1 (niban apoptosis regulator 1)
- NRBF2 (nuclear receptor binding factor 2)
- YES1 (YES proto-oncogene 1, Src family tyrosine kinase)

Weak evidence from PAR-CLIP, PMID 23592263 (20):
- AHR (aryl hydrocarbon receptor)
- ARL5B (ARF like GTPase 5B)
- ASPH (aspartate beta-hydroxylase)
- BAZ2A (bromodomain adjacent to zinc finger domain 2A)
- CAD (carbamoyl-phosphate synthetase 2, aspartate transcarbamylase, and dihydroorotase)
- CCNT2 (cyclin T2)
- COIL (coilin)
- CRTAP (cartilage associated protein)
- CTDSPL2 (CTD small phosphatase like 2)
- HES4 (hes family bHLH transcription factor 4)
- LARP1 (La ribonucleoprotein 1, translational regulator)
- MCFD2 (multiple coagulation factor deficiency 2, ER cargo receptor complex subunit)
- NUDT3 (nudix hydrolase 3)
- PLP2 (proteolipid protein 2)
- PPAN-P2RY11 (PPAN-P2RY11 readthrough)
- PTPN14 (protein tyrosine phosphatase non-receptor type 14)
- RBM12 (RNA binding motif protein 12)
- SCD (stearoyl-CoA desaturase)
- SHOC2 (SHOC2 leucine rich repeat scaffold protein)
- ZNF607 (zinc finger protein 607)

Weak evidence from PAR-CLIP, PMID 26701625 (3):
- MLF2 (myeloid leukemia factor 2)
- PNPLA2 (patatin like domain 2, triacylglycerol lipase)
- PPP6R1 (protein phosphatase 6 regulatory subunit 1)

Weak evidence from PAR-CLIP, PMID 27292025 (2):
- ARL6 (ARF like GTPase 6)
- OTUD4 (OTU deubiquitinase 4)
